Pathway figure: Simplified ergosterol metabolism pathway as described for S
Paper: Transcriptional Response of Candida parapsilosis following Exposure to Farnesol  . Tristan Rossignol, et al. Antimicrob Agents Chemother. 2007 Jul;51(7):2304-2312. PMC1913252, F3
Text mining of the figure suggests these Homo sapiens genes: KCNH6, ERG, MSMO1, CUZD1, HMGB2, HMGB1

Caption: Simplified ergosterol metabolism pathway as described for S. cerevisiae (http://www.yeastgenome.org/). Genes indicated in red are up-regulated in C. parapsilosis following addition of farnesol, genes indicated in green are down-regulated by farnesol addition, genes indicated in black show no reproducible change in expression, and genes indicated in gray are absent from our arrays.
